Regulon: ArfM regulon
Species: Bacillus subtilis 168
Database: DBTBS 4.1
Description: Fnr-dependent anaerobic transcription
Regulator gene: transcriptional regulator
Positions: relative to the transcription start

Activated targets (8):
Operon alsSD
  - alsS, alpha-acetolactate synthase: SigA promoter, Cruz Ramos H, et al. (2000): NB
Operon lepA-hemN-hrcA-grpE-dnaKJ-yqeTUV
  - hemN, coproporphyrinogen III oxidase: Homuth G, et al. (1999): RG PE
- hemZ, coproporphyrinogen III oxidase: SigA promoter, Homuth G, et al. (1999): RG
- hmp: SigA promoter, Marino M, et al. (2001): RG DB
Operon ldh-lctP
  - ldh: SigA promoter, Marino M, et al. (2001): RG DB
Operon nasBCDEF
  - nasD, assimilatory nitrite reductase subunit: Marino M, et al. (2001): RG DB
  - nasE, assimilatory nitrite reductase subunit
  - nasF, uroporphyrin-III C-methyltransferase

Repressed targets (1):
- arfM, transcriptional regulator: SigA promoter, Marino M, et al. (2001): RG DB
